# Taste 2 receptors
Organism: Homo sapiens
Source: GPCRdb, subfamily

Members (25):
TAS2R1, TAS2R10, TAS2R13, TAS2R14, TAS2R16, TAS2R19, TAS2R20, TAS2R3, TAS2R30, TAS2R31, TAS2R38, TAS2R39, TAS2R4, TAS2R40, TAS2R41, TAS2R42, TAS2R43, TAS2R45, TAS2R46, TAS2R5, TAS2R50, TAS2R60, TAS2R7, TAS2R8, TAS2R9